Curated chemical-gene interactions, Comparative Toxicogenomics Database
Organism: Drosophila melanogaster

The compound binds to protein:
- dnk (PMID 18384378)

Compound: 2'-deoxycytidine 5'-triphosphate (MeSH C024107)
